apocarotenal
Mus musculus, Comparative Toxicogenomics Database, MeSH C004984

Interactions in context:
- [BCO2 protein results in increased metabolism of beta Carotene] which results in increased chemical synthesis of apocarotenal (PMID 21106934)
- [BCO2 protein results in increased metabolism of Cryptoxanthins] which results in increased chemical synthesis of apocarotenal (PMID 21106934)
- [BCO2 protein results in increased metabolism of Lutein] which results in increased chemical synthesis of apocarotenal metabolite (PMID 21106934)
- [BCO2 protein results in increased metabolism of Zeaxanthins] which results in increased chemical synthesis of apocarotenal metabolite (PMID 21106934)
